# Neuraminidase (gene NA, UniProt A4GBY0, HMDBP14300)

Organism: Influenza A virus (A/Brazil/11/1978(H1N1))
EC: 3.2.1.18
Specific function: Catalyzes the removal of terminal sialic acid residues from viral and cellular glycoconjugates. Cleaves off the terminal sialic acids on the glycosylated HA during virus budding to facilitate virus release. Additionally helps virus spread through the circulation by further removing sialic acids from the cell surface. These cleavages prevent self-aggregation and ensure the efficient spread of the progeny virus from cell to cell. Otherwise, infection would be limited to one round of replication. Described as a receptor-destroying enzyme because it cleaves a terminal sialic acid from the cellular receptors. May facilitate viral invasion of the upper airways by cleaving the sialic acid moieties on the mucin of the airway epithelial cells. Likely to plays a role in the budding process through its association with lipid rafts during intracellular transport. May additionally display a raft-association independent effect on budding. Plays a role in the determination of host range restriction on replication and virulence. Sialidase activity in late endosome/lysosome traffic seems to enhance virus replication.
Domains: Neur (PF00064)

## Gene Ontology
Biological process: viral budding from plasma membrane; carbohydrate metabolic process
Cellular component: virion membrane; host cell plasma membrane; integral to membrane
Molecular function: exo-alpha-(2->8)-sialidase activity; exo-alpha-(2->6)-sialidase activity; exo-alpha-(2->3)-sialidase activity; metal ion binding